4alpha-hydroxymethyl-4beta-methyl-5alpha-cholesta-8,24-dien-3beta-ol (cpd24503) in ModelSEED biochemistry

formula C29H48O2, charge 0, mass 428.0; SMILES CC(C)=CCC[C@@H](C)[C@H]1CC[C@H]2C3=C(CC[C@]12C)[C@@]1(C)CC[C@H](O)[C@@](C)(CO)[C@@H]1CC3; InChIKey LEUVIESGHNFBEK-WKYRUEGDSA-N

Synonyms: (3beta,4alpha,5alpha)-4-(hydroxymethyl)-4-methylcholesta-8,24-dien-3-ol; 4alpha-(hydroxymethyl)-4-methyl-5alpha-cholesta-8,24-dien-3beta-ol; 4alpha-hydroxymethyl-4beta-methylzymosterol

MetaCyc CPD-4575; ChEBI 87289

Formed in:
- O2 + H+ + 14-Demethyllanosterol + NADH-P-OR-NOP <=> H2O + 4alpha-hydroxymethyl-4beta-methyl-5alpha-cholesta-8,24-dien-3beta-ol + NAD-P-OR-NOP (rxn26899, EC 1.14.13.72)
- NADPH + O2 + H+ + 14-Demethyllanosterol => H2O + NADP + 4alpha-hydroxymethyl-4beta-methyl-5alpha-cholesta-8,24-dien-3beta-ol (rxn26900, EC 1.14.13.72)
- NADH + O2 + 14-Demethyllanosterol => NAD + 4alpha-hydroxymethyl-4beta-methyl-5alpha-cholesta-8,24-dien-3beta-ol (rxn31034)
- NADPH + O2 + 14-Demethyllanosterol => NADP + 4alpha-hydroxymethyl-4beta-methyl-5alpha-cholesta-8,24-dien-3beta-ol (rxn31035)
- NADH + O2 + H+ + 14-Demethyllanosterol => H2O + NAD + 4alpha-hydroxymethyl-4beta-methyl-5alpha-cholesta-8,24-dien-3beta-ol (rxn37505, EC 1.14.13.72)
- O2 + 2 H+ + 14-Demethyllanosterol + 2 FERROCYTOCHROME-B5 <=> H2O + 4alpha-hydroxymethyl-4beta-methyl-5alpha-cholesta-8,24-dien-3beta-ol + 2 FERRICYTOCHROME-B5 (rxn47322)
- O2 + 2 H+ + 14-Demethyllanosterol + 2 Fe(II)-[cytochrome b5] <=> H2O + 4alpha-hydroxymethyl-4beta-methyl-5alpha-cholesta-8,24-dien-3beta-ol + 2 Fe(III)-[cytochrome b5] (rxn52396)
Consumed in:
- O2 + H+ + 4alpha-hydroxymethyl-4beta-methyl-5alpha-cholesta-8,24-dien-3beta-ol + NADH-P-OR-NOP <=> 2 H2O + 4alpha-formyl-4beta-methyl-5alpha-cholesta-8,24-dien-3beta-ol + NAD-P-OR-NOP (rxn26908, EC 1.14.13.72)
- NADPH + O2 + H+ + 4alpha-hydroxymethyl-4beta-methyl-5alpha-cholesta-8,24-dien-3beta-ol => 2 H2O + NADP + 4alpha-formyl-4beta-methyl-5alpha-cholesta-8,24-dien-3beta-ol (rxn26909, EC 1.14.13.72)
- NADH + O2 + 4alpha-hydroxymethyl-4beta-methyl-5alpha-cholesta-8,24-dien-3beta-ol <=> NAD + 4alpha-formyl-4beta-methyl-5alpha-cholesta-8,24-dien-3beta-ol (rxn31036)
- NADPH + O2 + 4alpha-hydroxymethyl-4beta-methyl-5alpha-cholesta-8,24-dien-3beta-ol <=> NADP + 4alpha-formyl-4beta-methyl-5alpha-cholesta-8,24-dien-3beta-ol (rxn31037)
- NADH + O2 + H+ + 4alpha-hydroxymethyl-4beta-methyl-5alpha-cholesta-8,24-dien-3beta-ol => 2 H2O + NAD + 4alpha-formyl-4beta-methyl-5alpha-cholesta-8,24-dien-3beta-ol (rxn37510, EC 1.14.13.72)
- O2 + 2 H+ + 4alpha-hydroxymethyl-4beta-methyl-5alpha-cholesta-8,24-dien-3beta-ol + 2 FERROCYTOCHROME-B5 <=> 2 H2O + 4alpha-formyl-4beta-methyl-5alpha-cholesta-8,24-dien-3beta-ol + 2 FERRICYTOCHROME-B5 (rxn47706)
- O2 + 2 H+ + 4alpha-hydroxymethyl-4beta-methyl-5alpha-cholesta-8,24-dien-3beta-ol + 2 Fe(II)-[cytochrome b5] <=> 2 H2O + 4alpha-formyl-4beta-methyl-5alpha-cholesta-8,24-dien-3beta-ol + 2 Fe(III)-[cytochrome b5] (rxn52397)